Carfentanil citrate (USAN)
KEGG drug D03405

Properties:
* Formula: C24H30N2O3. C6H8O7
* Exact mass: 586.2526
* Mol weight: 586.63

Efficacy:
* Analgesic (narcotic), Opioid receptor agonist

Targets:
* OPRM1

Pathways of the targets:
* Neuroactive ligand-receptor interaction (hsa04080)

Class:
* Neuropsychiatric agent
* DG01564  Opioid receptor agonist
* DG01563  mu-Opioid receptor agonist
* Analgesic
* DG01984  Opioid analgesics

Classification:
* Drug groups > Neuropsychiatric agent > DG01564  Opioid receptor agonist > DG01563  mu-Opioid receptor agonist > DG01339  Carfentanil
* Drug groups > Analgesic > DG01984  Opioid analgesics > DG01339  Carfentanil
* Target-based classification of drugs > G Protein-coupled receptors > Rhodopsin family > Opioid > OPRM1

Comment:
* Phenylpiperidine derivative
* Chemical structure group: DG01339

Cross-references:
* CAS: 61380-27-6
* PubChem: 17397545
* LigandBox: D03405
* J-GLOBAL: J244.996J
